Proctor2016 - Circadian rhythm of PTH and the dynamics of signaling molecules on bone remodeling (BioModels BIOMD0000000612)

Organism: Homo sapiens
Publication: PMID 27379013
Annotated as: GO:0046849

Proctor2016 - Circadian rhythm of PTH and the dynamics of signaling molecules on bone remodeling
This model is described in the article:
Simulated Interventions to Ameliorate Age-Related Bone Loss Indicate the Importance of Timing.
Proctor CJ, Gartland A.
Front Endocrinol (Lausanne) 2016; 7: 61
Abstract:
Bone remodeling is the continuous process of bone resorption by osteoclasts and bone formation by osteoblasts, in order to maintain homeostasis. The activity of osteoclasts and osteoblasts is regulated by a network of signaling pathways, including Wnt, parathyroid hormone (PTH), RANK ligand/osteoprotegrin, and TGF-?, in response to stimuli, such as mechanical loading. During aging there is a gradual loss of bone mass due to dysregulation of signaling pathways. This may be due to a decline in physical activity with age and/or changes in hormones and other signaling molecules. In particular, hormones, such as PTH, have a circadian rhythm, which may be disrupted in aging. Due to the complexity of the molecular and cellular networks involved in bone remodeling, several mathematical models have been proposed to aid understanding of the processes involved. However, to date, there are no models, which explicitly consider the effects of mechanical loading, the circadian rhythm of PTH, and the dynamics of signaling molecules on bone remodeling. Therefore, we have constructed a network model of the system using a modular approach, which will allow further modifications as required in future research. The model was used to simulate the effects of mechanical loading and also the effects of different interventions, such as continuous or intermittent administration of PTH. Our model predicts that the absence of regular mechanical loading and/or an impaired PTH circadian rhythm leads to a gradual decrease in bone mass over time, which can be restored by simulated interventions and that the effectiveness of some interventions may depend on their timing.

Compartments: bone (size 1) BTO:0000140; ecm (size 1); osteoblast (size 1)

Species
- Bone [bone]: initial 2000
- HSC [bone]: initial 100; CL:1001610
- Ob_m [bone]: initial 0; CL:0001039
- Ob_p [bone]: initial 0; CL:0007010
- Ob_p_Tgfb_A [bone]: initial 0; UniProt P01137 TGFB1; CL:0007010
- Ob_pro [bone]: initial 0; CL:0001040
- Ocl_m [bone]: initial 0; CL:0000779
- Ocl_p [bone]: initial 0; CL:0000778
- Ocl_p_RANKL [bone]: initial 0; UniProt O14788 TNFSF11; CL:0000778
- Ocy_A [bone]: initial 0; CL:0000137
- Ocy_I [bone]: initial 1800; CL:0000137
- Ocy_I_PTH [bone]: initial 0; UniProt P01270 PTH; CL:0000137
- MSC [bone]: initial 100; CL:0000134
- LOAD [ecm]: initial 0
- MCSF [ecm]: initial 5; UniProt P09603 CSF1
- Ob_m_PTH [ecm]: initial 0; UniProt P01270 PTH; CL:0001039
- Ob_p_PTH [ecm]: initial 0; UniProt P01270 PTH; CL:0007010
- OPG [ecm]: initial 0; UniProt O00300 TNFRSF11B
- OPG_RANKL [ecm]: initial 0; UniProt O14788 TNFSF11; UniProt O00300 TNFRSF11B
- PTH [ecm]: initial 170; UniProt P01270 PTH
- RANKL [ecm]: initial 0; UniProt O14788 TNFSF11
- Sost [ecm]: initial 0; UniProt Q9BQB4 SOST
- Tgfb_A [ecm]: initial 5; UniProt P01137 TGFB1
- Tgfb_I [ecm]: initial 500; UniProt P01137 TGFB1
- Wnt_A [ecm]: initial 0; UniProt P04628 WNT1; PR:000000616
- Wnt_I [ecm]: initial 200; UniProt P04628 WNT1
- Source [ecm]: initial 1; fixed
- Sink [ecm]: initial 1; fixed
- X [ecm]: initial 0
- newbone [ecm]: initial 0
- Bax [osteoblast]: initial 100; UniProt Q07812 BAX
- Bax_Bcl2 [osteoblast]: initial 0; UniProt P10415 BCL2; UniProt Q07812 BAX
- Bcl2 [osteoblast]: initial 0; UniProt P10415 BCL2
- CREB [osteoblast]: initial 100; UniProt P16220 CREB1
- CREB_P [osteoblast]: initial 0; UniProt P16220 CREB1; PR:000037070
- CREB_Runx2 [osteoblast]: initial 0; UniProt P16220 CREB1; UniProt Q13950 RUNX2
- Runx2 [osteoblast]: initial 10; UniProt Q13950 RUNX2

Reactions
1. Unloading: LOAD [ecm] => Sink [ecm]
   modifier: LOAD [ecm]
   rate = kunload * LOAD
2. Osteocyte_activation: Ocy_I [bone] + LOAD [ecm] => Ocy_A [bone] + LOAD [ecm]
   modifiers: Ocy_I [bone], LOAD [ecm]
   rate = kactOcy * Ocy_I * LOAD
3. Osteocyte_activation_by_PTH: Ocy_I_PTH [bone] => Ocy_A [bone] + PTH [ecm]
   modifier: Ocy_I_PTH [bone]
   rate = kactOcyPth * Ocy_I_PTH
4. Osteocyte_inactivation: Ocy_A [bone] => Ocy_I [bone]
   modifier: Ocy_A [bone]
   rate = kinactOcy * Ocy_A
5. Ocy_I_bound_by_PTH: Ocy_I [bone] + PTH [ecm] => Ocy_I_PTH [bone]
   modifiers: Ocy_I [bone], PTH [ecm]
   rate = kbinOcyPTH * Ocy_I * PTH^2 / (100^2 + PTH^2)
6. Ocy_I_PTH_release: Ocy_I_PTH [bone] => Ocy_I [bone] + PTH [ecm]
   modifier: Ocy_I_PTH [bone]
   rate = krelOcyPTH * Ocy_I_PTH
7. Ocy_apoptosis: Ocy_I [bone] => Sink [ecm]
   modifier: Ocy_I [bone]
   rate = kdeathOcy * Ocy_I
8. Sost_secretion: Ocy_I [bone] => Ocy_I [bone] + Sost [ecm]
   modifier: Ocy_I [bone]
   rate = ksecSost * Ocy_I
9. Sost_degradation: Sost [ecm] => Sink [ecm]
   modifier: Sost [ecm]
   rate = kdegSost * Sost
10. Wnt_activation: Wnt_I [ecm] => Wnt_A [ecm]
   modifier: Wnt_I [ecm]
   rate = kactWnt * Wnt_I
11. Wnt_activation_by_PTH: Wnt_I [ecm] + Ob_m_PTH [ecm] => Wnt_A [ecm] + Ob_m_PTH [ecm]
   modifiers: Wnt_I [ecm], Ob_m_PTH [ecm]
   rate = kactWntPth * Wnt_I * Ob_m_PTH
12. Inactivation_of_Wnt_by_Sost: Wnt_A [ecm] + Sost [ecm] => Wnt_I [ecm] + Sost [ecm]
   modifiers: Wnt_A [ecm], Sost [ecm]
   rate = kinactWnt * Wnt_A * Sost^2 / (50^2 + Sost^2)
13. MSC_differentiation_to_Ob_pro: MSC [bone] + Wnt_A [ecm] => MSC [bone] + Wnt_A [ecm] + Ob_pro [bone]
   modifiers: MSC [bone], Wnt_A [ecm]
   rate = kdiffMSC * MSC * Wnt_A^2 / (50^2 + Wnt_A^2)
14. Osteoblast_progenitor_differentiation_by_Tgfb: Ob_pro [bone] + Tgfb_A [ecm] => Ob_p [bone] + Tgfb_A [ecm]
   modifiers: Ob_pro [bone], Tgfb_A [ecm]
   rate = kdiffObproTgfb * Ob_pro * Tgfb_A^2 / (50^2 + Tgfb_A^2)
15. Ob_precursor_differentiation: Ob_p [bone] => Ob_m [bone]
   modifier: Ob_p [bone]
   rate = kdiffObP * Ob_p
16. Ob_p_binding_by_PTH: Ob_p [bone] + PTH [ecm] => Ob_p_PTH [ecm]
   modifiers: Ob_p [bone], PTH [ecm]
   rate = kbinObpPTH * Ob_p * PTH^2 / (100^2 + PTH^2)
17. Ob_p_PTH_release: Ob_p_PTH [ecm] => Ob_p [bone] + PTH [ecm]
   modifier: Ob_p_PTH [ecm]
   rate = krelObpPTH * Ob_p_PTH
18. Ob_p_Tgfb_binding: Ob_p [bone] + Tgfb_A [ecm] => Ob_p_Tgfb_A [bone]
   modifiers: Ob_p [bone], Tgfb_A [ecm]
   rate = kbinObpTgfb * Ob_p * Tgfb_A
19. Ob_p_Tgfb_release: Ob_p_Tgfb_A [bone] => Ob_p [bone] + Tgfb_A [ecm]
   modifier: Ob_p_Tgfb_A [bone]
   rate = krelObpTgfb * Ob_p_Tgfb_A
20. Ob_maturation_to_Ocy: Ob_m [bone] => Ocy_I [bone]
   modifier: Ob_m [bone]
   rate = kmatOb * Ob_m
21. Ob_maturation_to_Ocy_by_Tgfb: Ob_m [bone] + Tgfb_A [ecm] => Ocy_I [bone] + Tgfb_A [ecm]
   modifiers: Ob_m [bone], Tgfb_A [ecm]
   rate = kmatObTgfb * Ob_m * Tgfb_A^2 / (50^2 + Tgfb_A^2)
22. Ob_m_bound_by_PTH: Ob_m [bone] + PTH [ecm] => Ob_m_PTH [ecm]
   modifiers: Ob_m [bone], PTH [ecm]
   rate = kbinObmPTH * Ob_m * PTH^2 / (100^2 + PTH^2)
23. Ob_m_PTH_release: Ob_m_PTH [ecm] => Ob_m [bone] + PTH [ecm]
   modifier: Ob_m_PTH [ecm]
   rate = krelObmPTH * Ob_m_PTH
24. Ob_m_apoptosis: Ob_m [bone] + Bax [osteoblast] => Bax [osteoblast]
   modifiers: Ob_m [bone], Bax [osteoblast]
   rate = kdeathOb * Ob_m * Bax^2 / (50^2 + Bax^2)
25. Ob_m_PTH_apoptosis: Ob_m_PTH [ecm] + Bax [osteoblast] => Bax [osteoblast] + PTH [ecm]
   modifiers: Ob_m_PTH [ecm], Bax [osteoblast]
   rate = kdeathOb * Ob_m_PTH * Bax^2 / (50^2 + Bax^2)
26. HSC_differentiation_to_Ocl_p: HSC [bone] + MCSF [ecm] => HSC [bone] + MCSF [ecm] + Ocl_p [bone]
   modifiers: HSC [bone], MCSF [ecm]
   rate = kdiffHSC * HSC * MCSF^2 / (50^2 + MCSF^2)
27. Ocl_p_apoptosis: Ocl_p [bone] => Sink [ecm]
   modifier: Ocl_p [bone]
   rate = kdeathOclp * Ocl_p
28. Ocl_p_RANKL_binding: RANKL [ecm] + Ocl_p [bone] => Ocl_p_RANKL [bone]
   modifiers: Ocl_p [bone], RANKL [ecm]
   rate = kbinOclpRANKL * Ocl_p * RANKL
29. Ocl_p_RANKL_release: Ocl_p_RANKL [bone] => Ocl_p [bone] + RANKL [ecm]
   modifier: Ocl_p_RANKL [bone]
   rate = krelOclpRANKL * Ocl_p_RANKL
30. Osteoclast_precursor_differentiation: Ocl_p_RANKL [bone] => Ocl_m [bone]
   modifier: Ocl_p_RANKL [bone]
   rate = kdiffOclP * Ocl_p_RANKL
31. RANKL_inhibition: OPG [ecm] + RANKL [ecm] => OPG_RANKL [ecm]
   modifiers: OPG [ecm], RANKL [ecm]
   rate = kinhibRANKL * OPG * RANKL
32. OPG_RANKL_dissociation: OPG_RANKL [ecm] => OPG [ecm] + RANKL [ecm]
   modifier: OPG_RANKL [ecm]
   rate = krelRANKL * OPG_RANKL
33. OPG_RANKL_degradation: OPG_RANKL [ecm] => Sink [ecm]
   modifier: OPG_RANKL [ecm]
   rate = kdegOPGRANKL * OPG_RANKL
34. Osteoclast_apoptosis: Ocl_m [bone] => Sink [ecm]
   modifier: Ocl_m [bone]
   rate = kdeathOcl * Ocl_m
35. RANKL_degradation: RANKL [ecm] => Sink [ecm]
   modifier: RANKL [ecm]
   rate = kdegRANKL * RANKL
36. OPG_degradation: OPG [ecm] => Sink [ecm]
   modifier: OPG [ecm]
   rate = kdegOPG * OPG
37. MCSF_secretion_by_MSC: MSC [bone] => MSC [bone] + MCSF [ecm]
   modifier: MSC [bone]
   rate = ksecMCSFbyMSC * MSC
38. MCSF_secretion_by_Ob_pro: Ob_pro [bone] => Ob_pro [bone] + MCSF [ecm]
   modifier: Ob_pro [bone]
   rate = ksecMCSFbyObpro * Ob_pro
39. MCSF_secretion_by_Ob_p: Ob_p [bone] => Ob_p [bone] + MCSF [ecm]
   modifier: Ob_p [bone]
   rate = ksecMCSFbyObp * Ob_p
40. MCSF_secretion_by_Ob_p_PTH: Ob_p_PTH [ecm] => Ob_p_PTH [ecm] + MCSF [ecm]
   modifier: Ob_p_PTH [ecm]
   rate = ksecMCSFbyObp * Ob_p_PTH
41. MCSF_secretion_by_Ob_m: Ob_m [bone] => Ob_m [bone] + MCSF [ecm]
   modifier: Ob_m [bone]
   rate = ksecMCSFbyObm * Ob_m
42. MCSF_secretion_by_Ob_m_PTH: Ob_m_PTH [ecm] => Ob_m_PTH [ecm] + MCSF [ecm]
   modifier: Ob_m_PTH [ecm]
   rate = ksecMCSFbyObm * Ob_m_PTH
43. MCSF_degradation: MCSF [ecm] => Sink [ecm]
   modifier: MCSF [ecm]
   rate = kdegMCSF * MCSF
44. OPG_secretion_by_Ob_p: Ob_p [bone] => Ob_p [bone] + OPG [ecm]
   modifier: Ob_p [bone]
   rate = ksecOPGbyObp * Ob_p
45. OPG_secretion_by_Ob_p_PTH: Ob_p_PTH [ecm] => Ob_p_PTH [ecm] + OPG [ecm]
   modifier: Ob_p_PTH [ecm]
   rate = ksecOPGbyObpPTH * Ob_p_PTH
46. OPG_secretion_by_Ob_m: Ob_m [bone] => Ob_m [bone] + OPG [ecm]
   modifier: Ob_m [bone]
   rate = ksecOPGbyObm * Ob_m
47. RANKL_secretion_by_Ocy_A: Ocy_A [bone] => Ocy_A [bone] + RANKL [ecm]
   modifier: Ocy_A [bone]
   rate = ksecRANKLbyOcy * Ocy_A
48. RANKL_secretion_by_Ocy_I: Ocy_I [bone] => Ocy_I [bone] + RANKL [ecm]
   modifier: Ocy_I [bone]
   rate = ksecRANKLbyOcyI * Ocy_I
49. RANKL_secretion_by_MSCs: MSC [bone] => MSC [bone] + RANKL [ecm]
   modifier: MSC [bone]
   rate = ksecRANKLbyMSC * MSC
50. RANKL_secretion_by_Ob_p: Ob_p [bone] => Ob_p [bone] + RANKL [ecm]
   modifier: Ob_p [bone]
   rate = ksecRANKLbyObp * Ob_p
51. RANKL_secretion_by_Ob_p_Tgfb_A: Ob_p_Tgfb_A [bone] => Ob_p_Tgfb_A [bone] + RANKL [ecm]
   modifier: Ob_p_Tgfb_A [bone]
   rate = ksecRANKLbyObpTgfb * Ob_p_Tgfb_A
52. RANKL_secretion_by_Ob_p_PTH: Ob_p_PTH [ecm] => Ob_p_PTH [ecm] + RANKL [ecm]
   modifier: Ob_p_PTH [ecm]
   rate = ksecRANKLbyObpPTH * Ob_p_PTH
53. RANKL_secretion_by_Ob_pro: Ob_pro [bone] => Ob_pro [bone] + RANKL [ecm]
   modifier: Ob_pro [bone]
   rate = ksecRANKLbyObpro * Ob_pro
54. RANKL_secretion_by_Ob_m: Ob_m [bone] => Ob_m [bone] + RANKL [ecm]
   modifier: Ob_m [bone]
   rate = ksecRANKLbyObm * Ob_m
55. RANKL_secretion_by_Ob_m_PTH_enhanced: Ob_m_PTH [ecm] => Ob_m_PTH [ecm] + RANKL [ecm]
   modifier: Ob_m_PTH [ecm]
   rate = ksecRANKLbyObmPTH * Ob_m_PTH
56. Tgfb_secretion_by_Obm: Ob_m [bone] => Ob_m [bone] + Tgfb_I [ecm]
   modifier: Ob_m [bone]
   rate = ksecTgfb * Ob_m
57. Tgfb_activation: Tgfb_I [ecm] + Ocl_m [bone] => Tgfb_A [ecm] + Ocl_m [bone]
   modifiers: Tgfb_I [ecm], Ocl_m [bone]
   rate = kactTgfb * Tgfb_I * Ocl_m
58. Tgfb_degradation: Tgfb_A [ecm] => Sink [ecm]
   modifier: Tgfb_A [ecm]
   rate = kdegTgfb * Tgfb_A
59. Tgfb_degradation_by_PTH: Tgfb_A [ecm] + Ob_m_PTH [ecm] => Ob_m_PTH [ecm]
   modifiers: Tgfb_A [ecm], Ob_m_PTH [ecm]
   rate = kdegTgfbPTH * Tgfb_A * Ob_m_PTH
60. PTH_production: Source [ecm] => PTH [ecm]
   modifier: Source [ecm]
   rate = ksynPTH * Source
61. PTH_degradation: PTH [ecm] => Sink [ecm]
   modifier: PTH [ecm]
   rate = kdegPTH * PTH
62. CREB_activation: Ob_m_PTH [ecm] + CREB [osteoblast] => Ob_m_PTH [ecm] + CREB_P [osteoblast]
   modifiers: CREB [osteoblast], Ob_m_PTH [ecm]
   rate = kactCreb * CREB * Ob_m_PTH^2 / (100^2 + Ob_m_PTH^2)
63. CREB_inactivation: CREB_P [osteoblast] => CREB [osteoblast]
   modifier: CREB_P [osteoblast]
   rate = kinactCreb * CREB_P
64. CREB_Runx2_binding: CREB_P [osteoblast] + Runx2 [osteoblast] => CREB_Runx2 [osteoblast]
   modifiers: CREB_P [osteoblast], Runx2 [osteoblast]
   rate = kbinCrebRunx2 * CREB_P * Runx2
65. CREB_Runx2_release: CREB_Runx2 [osteoblast] => CREB_P [osteoblast] + Runx2 [osteoblast]
   modifier: CREB_Runx2 [osteoblast]
   rate = krelCrebRunx2 * CREB_Runx2
66. Bcl2_synthesis: CREB_Runx2 [osteoblast] => CREB_Runx2 [osteoblast] + Bcl2 [osteoblast]
   modifier: CREB_Runx2 [osteoblast]
   rate = ksynBcl2 * CREB_Runx2
67. Bcl2_degradation: Bcl2 [osteoblast] => Sink [ecm]
   modifier: Bcl2 [osteoblast]
   rate = kdegBcl2 * Bcl2
68. Bax_Bcl2_binding: Bax [osteoblast] + Bcl2 [osteoblast] => Bax_Bcl2 [osteoblast]
   modifiers: Bax [osteoblast], Bcl2 [osteoblast]
   rate = kbinBaxBcl2 * Bax * Bcl2
69. Bax_Bcl2_release: Bax_Bcl2 [osteoblast] => Bax [osteoblast] + Bcl2 [osteoblast]
   modifier: Bax_Bcl2 [osteoblast]
   rate = krelBaxBcl2 * Bax_Bcl2
70. Runx2_synthesis: Source [ecm] => Runx2 [osteoblast]
   modifier: Source [ecm]
   rate = ksynRunx2 * Source
71. Runx2_degradation_via_PTH: Ob_m_PTH [ecm] + Runx2 [osteoblast] => Ob_m_PTH [ecm]
   modifiers: Runx2 [osteoblast], Ob_m_PTH [ecm]
   rate = kdegRunx2PTH * Runx2 * Ob_m_PTH
72. Runx2_degradation: Runx2 [osteoblast] => Sink [ecm]
   modifier: Runx2 [osteoblast]
   rate = kdegRunx2 * Runx2
73. Bone_formation: Ob_m [bone] => Ob_m [bone] + Bone [bone] + newbone [ecm]
   modifier: Ob_m [bone]
   rate = kformBone * Ob_m
74. Bone_formation_Obm_PTH: Ob_m_PTH [ecm] => Ob_m_PTH [ecm] + Bone [bone] + newbone [ecm]
   modifier: Ob_m_PTH [ecm]
   rate = kformBone * Ob_m_PTH
75. Bone_degradation: Ocl_m [bone] + Bone [bone] => Ocl_m [bone]
   modifiers: Ocl_m [bone], Bone [bone]
   rate = kdegBone * Ocl_m * Bone
76. Xsynthesis: Source [ecm] => X [ecm]
   modifier: Source [ecm]
   rate = ksynX * Source

Parameters
kactCreb = 0.009; kactOcy = 0.004; kactOcyPth = 0.08; kactTgfb = 2e-07; kactWnt = 0.03; kactWntPth = 0.001; kbinBaxBcl2 = 0.01; kbinCrebRunx2 = 0.01; kbinObmPTH = 0.02; kbinObpPTH = 0.0003; kbinObpTgfb = 0.0002; kbinOclpRANKL = 0.001
kbinOcyPTH = 0.008; kdeathOb = 0.00024; kdeathOcl = 6.5e-05; kdeathOclp = 1e-05; kdeathOcy = 1e-08; kdegBcl2 = 0.0025; kdegBone = 6.5e-09; kdegMCSF = 0.0001; kdegOPG = 4e-06; kdegOPGRANKL = 1e-05; kdegPTH = 0.002; kdegRANKL = 3e-05
kdegRunx2 = 0.0001; kdegRunx2PTH = 0.003; kdegSost = 0.004; kdegTgfb = 5e-05; kdegTgfbPTH = 1.7e-05; kdiffHSC = 5.5e-05; kdiffMSC = 0.00065; kdiffObP = 0.0001; kdiffObproTgfb = 0.05; kdiffOclP = 8e-05; kformBone = 3.07e-06; kinactCreb = 0.0001
kinactOcy = 2e-05; kinactWnt = 0.8; kinhibRANKL = 0.001; kmatOb = 2e-09; kmatObTgfb = 1e-08; krelBaxBcl2 = 0.5; krelCrebRunx2 = 0.01; krelObmPTH = 0.005; krelObpPTH = 0.005; krelObpTgfb = 0.01; krelOclpRANKL = 0.001; krelOcyPTH = 0.005
krelRANKL = 0.001; ksecMCSFbyMSC = 1e-05; ksecMCSFbyObm = 1e-05; ksecMCSFbyObp = 1e-05; ksecMCSFbyObpro = 1e-05; ksecOPGbyObm = 1e-05; ksecOPGbyObp = 2e-06; ksecOPGbyObpPTH = 1e-06; ksecRANKLbyMSC = 1e-06; ksecRANKLbyObm = 1e-07; ksecRANKLbyObmPTH = 1e-06; ksecRANKLbyObp = 3e-06
ksecRANKLbyObpPTH = 2e-05; ksecRANKLbyObpro = 7e-06; ksecRANKLbyObpTgfb = 4e-06; ksecRANKLbyOcy = 1e-06; ksecRANKLbyOcyI = 1e-07; ksecSost = 0.00075; ksecTgfb = 5e-05; ksynBcl2 = 0.005; ksynPTH = 0.02; ksynRunx2 = 0.005; ksynX = 0.01157; kunload = 0.00035

Events
- AddLOAD1: when X > 300, set LOAD = 1
- AddLOAD2: when X > 600, set LOAD = 1
- AddPTH1: when X > 625, set PTH = 150
- AddPTH2: when X > 1000, set PTH = 170, X = 0